chromatin remodeling
Signalling relations curated in SPIKE. Organism: Homo sapiens.
Chromatin remodeling is the enzyme-assisted movement of nucleosomes on DNA. This is performed by chromatin remodeling complexes like SWI/SNF

- Upstream: SWI/SNF activates (+) chromatin remodeling [Roberts 2004, PMID 14964309]